EC 3.6.2.1, adenylylsulfatase (SABIO-RK enzyme)
Other names: adenylyl-sulfate sulfohydrolase; adenosine 5-phosphosulfate sulfohydrolase; adenylylsulfate sulfohydrolase
Class: Hydrolases > Acting on acid anhydrides > In sulfonyl-containing anhydrides

Reactions measured:
- ATP + H2O <-> ADP + Phosphate
- H2O + Diphosphate <-> 2 Phosphate
- H2O + Adenylylsulfate <-> AMP + Sulfate
- H2O + Bis-4-nitrophenyl phosphate <-> 4-Nitrophenyl phosphate + p-Nitrophenol